Relations of Homo sapiens SLC28A2 in Recon X, through Pathway Commons
Pathway Commons derived these pairs by rule from the database's reactions. Any PMIDs belong to those reactions, and may not test the pair.

SLC28A2 catalyses a step that follows the step catalysed by ADA [PMID 12381379, 12856181, 15016824]; ATP1A1 [PMID 2430951, 2477373, 2559024, 2838329, 8798450, 8833915 and 21 more]; ATP1A2 [PMID 2430951, 2477373, 2559024, 2838329, 8798450, 8833915 and 21 more]; ATP1A3 [PMID 2430951, 2477373, 2559024, 2838329, 8798450, 8833915 and 21 more]; ATP1A4 [PMID 2430951, 2477373, 2559024, 2838329, 8798450, 8833915 and 21 more]; ATP1B1 [PMID 2430951, 2477373, 2559024, 2838329, 8798450, 8833915 and 21 more]; ATP1B2 [PMID 2430951, 2477373, 2559024, 2838329, 8798450, 8833915 and 21 more]; ATP1B3 [PMID 2430951, 2477373, 2559024, 2838329, 8798450, 8833915 and 21 more]; ATP1B4 [PMID 8833915, 9159180, 10456317, 12856181]; FASN [PMID 1550832, 8438778, 12856181]; SLC12A1 [PMID 7629105, 8640224, 10617769, 12657561, 12739168, 12856181]; SLC13A1 [PMID 10811962, 11161786, 12856181]; SLC13A2 [PMID 8946005, 8967342, 12177002, 12445824, 12856181]; SLC13A3 [PMID 10099705, 10794676, 12856181]; SLC13A4 [PMID 10535998, 12856181, 15607730]; SLC13A5 [PMID 8946005, 8967342, 12177002, 12445824, 12856181]; SLC17A1 [PMID 8815811, 12750889, 12759754, 12811560, 12856181]; SLC17A2 [PMID 8815811, 12750889, 12759754, 12811560, 12856181]; SLC17A3 [PMID 8815811, 12750889, 12759754, 12811560, 12856181]; SLC17A4 [PMID 8815811, 12750889, 12759754, 12811560, 12856181]; SLC20A1 [PMID 8815811, 12750889, 12759754, 12811560, 12856181]; SLC23A1 [PMID 10471399, 10556483, 10556521, 10631088, 12856181, 15705056]; SLC24A2 [PMID 9435697, 9478004, 10484410, 10662833, 11294880, 12379639 and 2 more]; SLC24A3 [PMID 9435697, 9478004, 10484410, 10662833, 11294880, 12379639 and 2 more]; SLC27A2 [PMID 10479480, 12856180, 12856181, 15522816].
SLC28A2 catalyses a step that follows the step catalysed by SLC27A3 [PMID 9878842, 12856180, 12856181, 15522816]; SLC27A4 [PMID 9878842, 12856180, 12856181, 15522816]; SLC27A5 [PMID 10479480, 12856180, 12856181, 15522816]; SLC29A1 [PMID 9605565, 9647364, 10722669, 12838422, 12856181, 15861032 and 8 more]; SLC29A2 [PMID 10722669, 12838422, 12856181]; SLC34A2 [PMID 8815811, 12750889, 12759754, 12811560, 12856181]; SLC34A3 [PMID 8815811, 12750889, 12759754, 12811560, 12856181]; SLC38A3 [PMID 10823827, 12845534, 12856181, 18195088]; SLC38A5 [PMID 10823827, 12845534, 12856181, 18195088]; SLC4A10 [PMID 12856181, 14722772]; SLC4A7 [PMID 9235899, 9435697, 9647364, 9651366, 10347222, 10362779 and 17 more]; SLC4A8 [PMID 12856181, 14722772]; SLC5A1 [PMID 1372904, 2490366, 7537337, 7789985, 8063771, 8559252 and 9 more]; SLC5A10 [PMID 1372904, 1415574, 7537337, 7789985, 8282810, 11133510 and 4 more]; SLC5A11 [PMID 1372904, 7537337, 7789985, 12039040, 12133831, 12748858 and 2 more]; SLC5A12 [PMID 1372904, 1415574, 7537337, 7789985, 8282810, 11133510 and 4 more]; SLC5A2 [PMID 1372904, 1415574, 7537337, 7789985, 8282810, 11133510 and 4 more]; SLC5A3 [PMID 1372904, 1415574, 2490366, 7537337, 7789985, 8063771 and 15 more]; SLC5A5 [PMID 1372904, 2490366, 7537337, 7789985, 8063771, 8559252 and 9 more]; SLC5A7 [PMID 11027560, 11068039, 12675135, 12856181]; SLC5A9 [PMID 1372904, 1415574, 7537337, 7789985, 8282810, 11133510 and 5 more]; SLC6A1 [PMID 12719981, 12856181]; SLC6A11 [PMID 12719981, 12856181]; SLC6A12 [PMID 12719981, 12856181]; SLC6A13 [PMID 12719981, 12856181].
SLC28A2 catalyses a step that follows the step catalysed by SLC6A2 [PMID 12719981, 12856181]; SLC6A3 [PMID 12719981, 12856181]; SLC6A4 [PMID 12719981, 12856181]; SLC6A5 [PMID 12719981, 12856181]; SLC6A6 [PMID 12719981, 12856181]; SLC6A7 [PMID 12719981, 12856181]; SLC6A8 [PMID 12719981, 12856181]; SLC8A2 [PMID 2484986, 9435697, 12406570, 12856181]; SLC9A1 [PMID 2536298, 2581505, 7631746, 7759094, 8199403, 8595899 and 4 more]; SLC9A2 [PMID 2536298, 2581505, 7631746, 7759094, 8199403, 8595899 and 4 more]; SLC9A3 [PMID 2536298, 2581505, 7631746, 7759094, 8199403, 8595899 and 4 more]; SLC9A4 [PMID 2536298, 2581505, 7631746, 7759094, 8199403, 8595899 and 4 more].
SLC28A2 catalyses a step that precedes the step catalysed by ADA [PMID 280136, 9647364, 12381379, 12499231, 12856181, 15016824 and 4 more]; ADK [PMID 2159925, 9647364, 12856181, 15917509, 16265592, 17412768 and 2 more]; AHCY [PMID 2596825, 12590576, 12856181]; ATP1A1 [PMID 2430951, 2477373, 2559024, 2838329, 8798450, 8833915 and 21 more]; ATP1A2 [PMID 2430951, 2477373, 2559024, 2838329, 8798450, 8833915 and 21 more]; ATP1A3 [PMID 2430951, 2477373, 2559024, 2838329, 8798450, 8833915 and 21 more]; ATP1A4 [PMID 2430951, 2477373, 2559024, 2838329, 8798450, 8833915 and 21 more]; ATP1B1 [PMID 2430951, 2477373, 2559024, 2838329, 8798450, 8833915 and 21 more]; ATP1B2 [PMID 2430951, 2477373, 2559024, 2838329, 8798450, 8833915 and 21 more]; ATP1B3 [PMID 2430951, 2477373, 2559024, 2838329, 8798450, 8833915 and 21 more]; ATP1B4 [PMID 8833915, 9159180, 10456317, 12856181]; FASN [PMID 1550832, 8438778, 12856181]; PNP [PMID 2737800, 6087295, 9305963, 9647364, 12856181, 14706628 and 5 more]; SLC12A1 [PMID 7629105, 8640224, 10617769, 12657561, 12739168, 12856181]; SLC13A1 [PMID 10811962, 11161786, 12856181]; SLC13A2 [PMID 8946005, 8967342, 12177002, 12445824, 12856181]; SLC13A3 [PMID 10099705, 10794676, 12856181]; SLC13A4 [PMID 10535998, 12856181, 15607730]; SLC13A5 [PMID 8946005, 8967342, 12177002, 12445824, 12856181]; SLC17A1 [PMID 8815811, 12750889, 12759754, 12811560, 12856181]; SLC17A2 [PMID 8815811, 12750889, 12759754, 12811560, 12856181]; SLC17A3 [PMID 8815811, 9435697, 9647364, 10455109, 12750889, 12759754 and 10 more]; SLC17A4 [PMID 8815811, 12750889, 12759754, 12811560, 12856181]; SLC20A1 [PMID 8815811, 12750889, 12759754, 12811560, 12856181]; SLC23A1 [PMID 10471399, 10556483, 10556521, 10631088, 12856181, 15705056].
SLC28A2 catalyses a step that precedes the step catalysed by SLC24A2 [PMID 9435697, 9478004, 10484410, 10662833, 11294880, 12379639 and 2 more]; SLC24A3 [PMID 9435697, 9478004, 10484410, 10662833, 11294880, 12379639 and 2 more]; SLC27A2 [PMID 10479480, 12856180, 12856181, 15522816]; SLC27A3 [PMID 9878842, 12856180, 12856181, 15522816]; SLC27A4 [PMID 9878842, 12856180, 12856181, 15522816]; SLC27A5 [PMID 10479480, 12856180, 12856181, 15522816]; SLC29A1 [PMID 9605565, 9647364, 10722669, 12838422, 12856181, 14607828 and 9 more]; SLC29A2 [PMID 10722669, 12838422, 12856181]; SLC29A3 [PMID 2925670, 12838422, 12856181, 15701636]; SLC34A2 [PMID 8815811, 12750889, 12759754, 12811560, 12856181]; SLC34A3 [PMID 8815811, 12750889, 12759754, 12811560, 12856181]; SLC38A3 [PMID 10823827, 12845534, 12856181, 18195088]; SLC38A5 [PMID 10823827, 12845534, 12856181, 18195088]; SLC4A10 [PMID 12856181, 14722772]; SLC4A7 [PMID 9235899, 9435697, 9647364, 9651366, 10347222, 10362779 and 17 more]; SLC4A8 [PMID 12856181, 14722772]; SLC5A1 [PMID 1372904, 2490366, 7537337, 7789985, 8063771, 8559252 and 9 more]; SLC5A10 [PMID 1372904, 1415574, 7537337, 7789985, 8282810, 11133510 and 4 more]; SLC5A11 [PMID 1372904, 7537337, 7789985, 12039040, 12133831, 12748858 and 2 more]; SLC5A12 [PMID 1372904, 1415574, 7537337, 7789985, 8282810, 11133510 and 4 more]; SLC5A2 [PMID 1372904, 1415574, 7537337, 7789985, 8282810, 11133510 and 4 more]; SLC5A3 [PMID 1372904, 1415574, 2490366, 7537337, 7789985, 8063771 and 15 more]; SLC5A5 [PMID 1372904, 2490366, 7537337, 7789985, 8063771, 8559252 and 9 more]; SLC5A7 [PMID 11027560, 11068039, 12675135, 12856181]; SLC5A9 [PMID 1372904, 1415574, 7537337, 7789985, 8282810, 11133510 and 5 more].
SLC28A2 catalyses a step that precedes the step catalysed by SLC6A1 [PMID 12719981, 12856181]; SLC6A11 [PMID 12719981, 12856181]; SLC6A12 [PMID 12719981, 12856181]; SLC6A13 [PMID 12719981, 12856181]; SLC6A2 [PMID 12719981, 12856181]; SLC6A3 [PMID 12719981, 12856181]; SLC6A4 [PMID 12719981, 12856181]; SLC6A5 [PMID 12719981, 12856181]; SLC6A6 [PMID 8010975, 12719981, 12856181]; SLC6A7 [PMID 12719981, 12856181]; SLC6A8 [PMID 12719981, 12856181]; SLC8A2 [PMID 2484986, 9435697, 12406570, 12856181]; SLC9A1 [PMID 2536298, 2581505, 7631746, 7759094, 8199403, 8595899 and 4 more]; SLC9A2 [PMID 2536298, 2581505, 7631746, 7759094, 8199403, 8595899 and 4 more]; SLC9A3 [PMID 2536298, 2581505, 7631746, 7759094, 8199403, 8595899 and 4 more]; SLC9A4 [PMID 2536298, 2581505, 7631746, 7759094, 8199403, 8595899 and 4 more]; SLC9A7 [PMID 9435697, 9647364, 10455109, 11279194, 11940519, 12856181 and 8 more]; SLC9A8 [PMID 9435697, 9647364, 10455109, 11279194, 12856181, 15522866 and 7 more]; UCK1 [PMID 8812458, 11306702, 12199906, 12856181]; UCK2 [PMID 8812458, 11306702, 12199906, 12856181]; UPP2 [PMID 7488099, 11278417, 12084455, 12849978, 12856181].
SLC28A2 controls transport of the chemical Sodium [PMID 12856181]; adenosine [PMID 9435697, 10455109, 12856181]; guanosine [PMID 9435697, 10455109, 12856181]; inosine [PMID 9435697, 10455109, 12856181]; uridine [PMID 9435697, 10455109, 12856181].